# gbpD

Organism: Dictyostelium discoideum
Source: Gene Ontology annotations (dictyBase)

Targets (1):
- rapA (P18613), Ras GTPase: target of guanyl-nucleotide exchange factor activity, direct assay, PMID 16769729

Regulator gene: DDB_G0282373, RasGEF domain-containing protein
